diacylglycerol and triacylglycerol biosynthesis
Source: HumanCyc, through Pathway Commons. Organism: Homo sapiens.
Pathway Commons derived these pairs by rule from the database's reactions. Any PMIDs belong to those reactions, and may not test the pair.

Binary relations derived from the pathway's reactions:
- N-ethylmaleimide affects PLPP4 [PMID 17590538].
- Each of ABHD5, AGPAT1, AGPAT2, AGPAT3, AGPAT4, AGPAT5, LCLAT1, LPCAT3, LPCAT4, MBOAT1, MBOAT2, MBOAT7 catalyses a step that precedes the step catalysed by PLPP1, PLPP2, PLPP3, PLPPR2, PLPPR3, PLPPR4; PLPP4 [PMID 17590538].
- Each of GPAM, GPAT2 catalyses a step that precedes the step catalysed by ABHD5, AGPAT1, AGPAT2, AGPAT3, AGPAT4, LCLAT1, LPCAT3, LPCAT4, MBOAT1, MBOAT2, MBOAT7; AGPAT5 [PMID 18238778, 18718904, 19336658, 21173190].
- GPAT3 catalyses a step that precedes the step catalysed by ABHD5, AGPAT1, AGPAT2, AGPAT3, AGPAT4, AGPAT5, LCLAT1, LPCAT3, LPCAT4, MBOAT1, MBOAT2, MBOAT7.
- GPAT4 catalyses a step that precedes the step catalysed by ABHD5, LPCAT3, MBOAT1, MBOAT2, MBOAT7; AGPAT1, AGPAT2, AGPAT3, AGPAT4, AGPAT5, LCLAT1, LPCAT4 [PMID 9212163, 9461603, 15367102, 16495223, 16620771, 16704971 and 7 more].
- Each of PLPP1, PLPP2, PLPP3 catalyses a step that precedes the step catalysed by DGAT1, DGAT2 [PMID 11481335]; MOGAT1, MOGAT3.
- PLPP4 catalyses a step that precedes the step catalysed by DGAT1, DGAT2, MOGAT1, MOGAT3 [PMID 17590538].
- Each of PLPPR2, PLPPR3, PLPPR4 catalyses a step that precedes the step catalysed by DGAT1, DGAT2, MOGAT1, MOGAT3.
- 1-acyl-sn-glycerol 3-phosphate is consumed under control of ABHD5, LPCAT3, MBOAT1, MBOAT2, MBOAT7; AGPAT1, AGPAT2, AGPAT3, AGPAT4, LCLAT1, LPCAT4 [PMID 9212163, 9461603, 15367102, 16495223, 16620771, 16704971 and 5 more]; AGPAT5 [PMID 9212163, 9461603, 15367102, 16495223, 16620771, 16704971 and 6 more].
- 1,2-diacyl-sn-glycerol is consumed under control of DGAT1, DGAT2 [PMID 9756920, 11481335, 11672446, 14521909, 15671038]; MOGAT1, MOGAT3.
- acyl-CoA is consumed under control of ABHD5; AGPAT1 [PMID 838734, 9212163, 9461603, 15367102, 16495223, 16620771 and 6 more]; AGPAT2, AGPAT3, AGPAT4, GPAT3 [PMID 9212163, 9461603, 15367102, 16495223, 16620771, 16704971 and 5 more]; AGPAT5 [PMID 9212163, 9461603, 15367102, 16495223, 16620771, 16704971 and 6 more]; DGAT1, DGAT2 [PMID 9756920, 11481335, 14521909, 15671038]; GPAM, GPAT2 [PMID 18238778, 18718904, 19336658]; GPAT4 [PMID 9212163, 9461603, 15367102, 16495223, 16620771, 16704971 and 7 more]; LCLAT1 [PMID 9212163, 9461603, 15152008, 15367102, 16495223, 16620771 and 7 more]; LPCAT3, MBOAT2 [PMID 16243729, 16704971, 16864775, 17182612, 18195019, 18287005 and 4 more]; LPCAT4 [PMID 9212163, 9461603, 15367102, 15485873, 16243729, 16495223 and 14 more]; MBOAT1 [PMID 18195019, 18287005, 18458083, 18772128, 18781350, 19351971]; MBOAT7 [PMID 18094042, 18772128]; MOGAT1, MOGAT3 [PMID 12618427, 12824082, 14970677, 25838202].
- 1,2-diacyl-sn-glycerol 3-phosphate is consumed under control of PLPP1, PLPP2, PLPP3, PLPPR2, PLPPR3, PLPPR4; PLPP4 [PMID 17590538].
- sn-glycerol 3-phosphate(2-) is consumed under control of GPAM, GPAT2 [PMID 18238778, 18718904, 19336658]; GPAT3; GPAT4 [PMID 17170135, 18238778, 18718904].
- 1,2-diacyl-sn-glycero-3-phosphocholine(1+) is used to produce 1-O-acyl-sn-glycero-3-phosphocholine(1+), triacyl-sn-glycerol.
- 1-acyl-sn-glycerol 3-phosphate is used to produce 1,2-diacyl-sn-glycerol 3-phosphate; coenzyme A(4-) [PMID 9212163, 9461603, 15367102, 16495223, 16620771, 16704971 and 6 more].
- 1,2-diacyl-sn-glycerol is used to produce 2-monoglyceride [PMID 6643478, 15364929, 20034933, 21068004]; 1-O-acyl-sn-glycero-3-phosphocholine(1+), CDP(3-), triacyl-sn-glycerol; 1,2-diacyl-sn-glycerol 3-phosphate [PMID 2175712, 8626548, 11080611, 18062770]; coenzyme A(4-) [PMID 9756920, 11481335, 11672446, 14521909, 15671038].
- acyl-CoA is used to produce 1-acyl-sn-glycerol 3-phosphate [PMID 17170135, 18238778, 18718904, 19336658]; 1,2-diacyl-sn-glycerol 3-phosphate, triacyl-sn-glycerol; coenzyme A(4-) [PMID 4721607, 8049197, 8186247, 8241273, 8407899, 9212163 and 65 more].
- 1,2-diacyl-sn-glycerol 3-phosphate is used to produce 1,2-diacyl-sn-glycerol [PMID 17158099, 18694939].
- CTP(4-) is used to produce 1,2-diacyl-sn-glycerol 3-phosphate; CDP(3-) [PMID 131802, 193556, 1810251, 1851158, 2987258, 6091737 and 25 more].
- sn-glycerol 3-phosphate(2-) is used to produce 1-acyl-sn-glycerol 3-phosphate [PMID 17170135, 18238778, 18718904, 19336658]; coenzyme A(4-) [PMID 12573444, 17170135, 17389595, 18238778, 18718904, 19336658].
- ABHD5 controls production of 1,2-diacyl-sn-glycerol 3-phosphate, coenzyme A(4-).
- AGPAT1 controls production of 1,2-diacyl-sn-glycerol 3-phosphate; coenzyme A(4-) [PMID 838734, 9212163, 9461603, 15367102, 16495223, 16620771 and 6 more].
- Each of AGPAT2, AGPAT4 controls production of 1,2-diacyl-sn-glycerol 3-phosphate; coenzyme A(4-) [PMID 9212163, 9461603, 15367102, 16495223, 16620771, 16704971 and 5 more].
- AGPAT3 controls production of 1,2-diacyl-sn-glycerol 3-phosphate; coenzyme A(4-) [PMID 9212163, 9461603, 12925777, 15367102, 16495223, 16620771 and 10 more].
- AGPAT5 controls production of 1,2-diacyl-sn-glycerol 3-phosphate; coenzyme A(4-) [PMID 9212163, 9461603, 15367102, 16495223, 16620771, 16704971 and 6 more].
- Each of DGAT1, DGAT2 controls production of coenzyme A(4-) [PMID 9756920, 11481335, 11672446, 14521909, 15671038]; triacyl-sn-glycerol.
- Each of GPAM, GPAT2 controls production of 1-acyl-sn-glycerol 3-phosphate, coenzyme A(4-) [PMID 18238778, 18718904, 19336658].
- GPAT3 controls production of 1-acyl-sn-glycerol 3-phosphate; coenzyme A(4-) [PMID 9212163, 9461603, 15367102, 16495223, 16620771, 16704971 and 5 more].
- GPAT4 controls production of 1-acyl-sn-glycerol 3-phosphate [PMID 17170135, 18238778, 18718904]; coenzyme A(4-) [PMID 9212163, 9461603, 15367102, 16495223, 16620771, 16704971 and 7 more].
- LCLAT1 controls production of 1,2-diacyl-sn-glycerol 3-phosphate; coenzyme A(4-) [PMID 9212163, 9461603, 15152008, 15367102, 16495223, 16620771 and 7 more].
- Each of LPCAT3, MBOAT2 controls production of 1,2-diacyl-sn-glycerol 3-phosphate; coenzyme A(4-) [PMID 16243729, 16704971, 16864775, 17182612, 18195019, 18287005 and 4 more].
- LPCAT4 controls production of 1,2-diacyl-sn-glycerol 3-phosphate; coenzyme A(4-) [PMID 9212163, 9461603, 15367102, 15485873, 16243729, 16495223 and 14 more].
- MBOAT1 controls production of 1,2-diacyl-sn-glycerol 3-phosphate; coenzyme A(4-) [PMID 18195019, 18287005, 18458083, 18772128, 18781350, 19351971].
- MBOAT7 controls production of 1,2-diacyl-sn-glycerol 3-phosphate; coenzyme A(4-) [PMID 18094042, 18772128].
- Each of MOGAT1, MOGAT3 controls production of coenzyme A(4-) [PMID 12618427, 12824082, 14970677, 25838202]; triacyl-sn-glycerol.
- Each of PLPP1, PLPP2, PLPP3 controls production of 1,2-diacyl-sn-glycerol.
- PLPP4 controls production of 1,2-diacyl-sn-glycerol [PMID 17590538].
- Each of PLPPR2, PLPPR3, PLPPR4 controls production of 1,2-diacyl-sn-glycerol [PMID 12730698, 23388400].
- 1,2-diacyl-sn-glycero-3-phosphocholine(1+) reacts with 1,2-diacyl-sn-glycerol.
- 1-acyl-sn-glycerol 3-phosphate reacts with acyl-CoA [PMID 9212163, 9461603, 15367102, 16495223, 16620771, 16704971 and 6 more].
- 1,2-diacyl-sn-glycerol reacts with acyl-CoA [PMID 9756920, 11481335, 14521909, 15671038]; CTP(4-).
- acyl-CoA reacts with sn-glycerol 3-phosphate(2-) [PMID 17170135, 18238778, 18718904, 19336658].

Genes (27): ABHD5, AGPAT1, AGPAT2, AGPAT3, AGPAT4, AGPAT5, DGAT1, DGAT2, GPAM, GPAT2, GPAT3, GPAT4, LCLAT1, LPCAT3, LPCAT4, MBOAT1, MBOAT2, MBOAT7, MOGAT1, MOGAT3, PLPP1, PLPP2, PLPP3, PLPP4, PLPPR2, PLPPR3, PLPPR4
Small molecules (13): 1,2-diacyl-sn-glycero-3-phosphocholine(1+); 1,2-diacyl-sn-glycerol; 1,2-diacyl-sn-glycerol 3-phosphate; 1-O-acyl-sn-glycero-3-phosphocholine(1+); 1-acyl-sn-glycerol 3-phosphate; 2-monoglyceride; CDP(3-); CTP(4-); N-ethylmaleimide; acyl-CoA; coenzyme A(4-); sn-glycerol 3-phosphate(2-); triacyl-sn-glycerol